Compound: Steryl sulfate
KEGG compound C02195

[Properties]
  Formula: C17H28O4S
  Exact mass: 328.1708
  Mol weight: 328.4668

[Cross-references]
  PubChem: 5263
  ChEBI: 9270
  NIKKAJI: J2.735.632J
